Reaction: H(+) (MNXM1) [side 1] + ADP (MNXM40333) [side 1] + alginate (MNXM728653) [side 1] + phosphate (MNXM9) [side 1] = ATP (MNXM3) [side 1] + alginate (MNXM728653) [side 2] + H2O (WATER) [side 1]
Mass and charge balanced. Transport between compartments.

The same reaction in each source database:
- MetaCyc: alginate [outside] + H2O [inside] + ATP [inside] => alginate [inside] + phosphate [inside] + ADP [inside] + H+ [inside]

Names: Transport of alginate; ABC-type oligosaccharide transporter
EC numbers: 7.5.2.2 (ABC-type oligosaccharide transporter)
Source identifiers: MetaCyc RXN-13035
MetaNetX MNXR117873
